A KEGG ortholog group

Functional classification
KEGG Orthology (KO) > Brite Hierarchies > Protein families: genetic information processing > Membrane trafficking
Membrane trafficking > Exocytosis > Calcium ion-dependent exocytosis > Acrosomal exocytosis proteins

The ortholog described above: cysteine-rich secretory protein 1/2/3
KEGG ortholog K19919
Symbol: CRISP1_2_3

Genes in model organisms
Homo sapiens (human): CRISP3, CRISP1, CRISP2
Mus musculus (house mouse): Crisp1, Crisp2, Crisp4
Rattus norvegicus (rat): Crisp2, Crisp3, Crisp1
Danio rerio (zebrafish): 100536500

References
Kratzschmar J et al. The human cysteine-rich secretory protein (CRISP) family. Primary structure and tissue distribution of CRISP-1, CRISP-2 and CRISP-3. Eur J Biochem 236:827-36 (1996) PMID:8665901
